Ortholog: DNA sulfur modification protein DndE
KEGG ortholog K19172
Symbol: dndE

## Functional classification
  KEGG Orthology (KO) > Brite Hierarchies > Protein families: signaling and cellular processes > Prokaryotic defense system
  Prokaryotic defense system > DNA phosphothiolation system > Sulfur modification proteins

## References
  Xu T et al. DNA phosphorothioation in Streptomyces lividans: mutational analysis of the dnd locus. BMC Microbiol 9:41 (2009) doi:10.1186/1471-2180-9-41
